A compound

Properties:
- Formula: C20H30O3
- Exact mass: 318.2195
- Mol weight: 318.45

Classification:
- Phytochemical compounds > Terpenoids > Diterpenoids (C20) > Others

Name of this compound: Ineketone
KEGG compound C09110

Cross-references:
- CAS: 62574-18-9
- PubChem: 11302
- ChEBI: 5920
- KNApSAcK: C00003437
- J-GLOBAL: J18.274E
